cholestenoic acid
Danio rerio, Comparative Toxicogenomics Database, MeSH C514718

Effects on cell and tissue processes:
- [[chromic chloride results in increased abundance of Chromium] which affects bile acid metabolic process] which results in decreased abundance of cholestenoic acid, in Embryo, Nonmammalian (PMID 36727205)
- [[Potassium Dichromate results in increased abundance of Chromium] which affects bile acid metabolic process] which results in increased abundance of cholestenoic acid, in Embryo, Nonmammalian (PMID 36727205)
